aldY
Bacillus subtilis 168, DBTBS 4.1

Genes
Genes Synonyms Direction Genome position Function COG ID
aldY yxkE + 3986428..3987885 COG1012C

Operon evidence: upstream and downstream gene are on the opposite strand
Reference: Petersohn A, et al. (1999)

Promoters

Binding factor Regulation Location Absolute position Binding seq.(cis-element) Experimental evidence
SigB Promoter ND 3986362..3986402 ATTCGTTTACATATTGGCTTCAGCGGAAATAGAAGAAGACA Petersohn A, et al. (1999): HB

Terminator

Terminator sequence Absolute position Position from stop codon Free energy [kcal/mol] Downstream of
CTAAATGAAAAAATCCCTCTGTTTCAAGTACAGAGGGATTTTTCTTTATTTAG
             >>>>>>>>>       <<<<<<<<<
3987895..3987919
10..34
-16.4
aldY
